Metabolic and Transcriptomic Analyses Reveal Different Metabolite Biosynthesis Profiles between Purple and Green Pak Choi
Metabolic and Transcriptomic Analyses Reveal Different Metabolite Biosynthesis Profiles between Purple and Green Pak Choi. Jinglei Wang, et al. Int J Mol Sci. 2023 Sep;24(18):13781. PMC10530969, F4

Transcript profiling of genes in the flavonoid biosynthetic pathway in purple and green pak choi. The square represents the relative expression of flavonoid pathway genes in purple and green pak choi, and the circle represents the expression of five leaf organs of purple pak choi. The red and blue colours indicate higher and lower gene expression abundances, respectively.
